chrysin
organism not stated, Comparative Toxicogenomics Database, MeSH C043561

Chrysin results in decreased activity of protein:
- SLC22A2 (PMID 37057715)

Chrysin results in increased expression of mRNA:
- UGT1A1 (PMID 25625231)

Interactions in context:
- chrysin inhibits the reaction [[NFE2L2 protein results in increased expression of [HMOX1 protein co-treated with AKR1B10 protein co-treated with ABCC5 protein]] which results in decreased susceptibility to Doxorubicin] (PMID 23994249)
- chrysin inhibits the reaction [Tetrachlorodibenzodioxin results in increased activity of AHR protein] (PMID 14646185)
